EC 4.1.3.6: citrate (pro-3S)-lyase (BRENDA) (part 2 of 2)
Reaction: citrate = acetate + oxaloacetate

Cloning:
- apo-ACP; Klebsiella pneumoniae [Schneider 2000]
- beta-subunit; Mus musculus, Homo sapiens [Morikawa 2001]
- expression of the citCDEFG gene cluster in Escherichia coli. The gene product of citD is the gamma-subunit of citrate lyase. The gene product of citE is the beta-subunit of citrate lyase. The gene product of citF is the alpha-subunit of citrate lyase. The enzyme synthesized in Escherichia coli lacks its prosthetic group and is active only in the presence of acetyl-CoA; Leuconostoc mesenteroides, Klebsiella pneumoniae [Bekal 1998a, Bott 1994]

Purification:
- acetate:HS-citrate lyase ligase is associated with citrate lyase; Lactococcus lactis subsp. lactis [Kummel 1975]
- apo-ACP; Klebsiella pneumoniae [Schneider 2000]
- apo-ACP, i.e. gamma-subunit; Escherichia coli [Schneider 2000]
- the enzyme complex is associated with acetylating enzyme activity; Enterococcus faecalis [Hiremath 1976]

Application:
- analysis (analytical method for detection of adulteration of citrus products by a flow-injection method based on the use of enzyme reactors); Klebsiella pneumoniae [Matsumoto 1996]
- analysis (determination of citrate in urine with a new citrate lyase method); Klebsiella pneumoniae [Petrarulo 1995]
- analysis (quantification of citrate lyase by enzyme-linked immunosorbent assay for determining the population of Lactococcus lactis subsp. lactis biovar diacetilactis); Lactococcus lactis [David 1995]
- medicine (polymorphisms of the citrate lyase gene, may be involved in appetite regulation and antipsychotic induced metabolic syndrome with olanzapine-induced weight gain, are analysed); Homo sapiens [Srivastava 2008]

Names used:
- can be dissociated into components, two of which are identical with ec 2.8.3.10 and ec 4.1.3. 34; Leuconostoc mesenteroides [Bekal 1998a]
- citratase; Lactiplantibacillus plantarum, Lacticaseibacillus casei, Leuconostoc mesenteroides [Ouattara 2017]
- citrate (pro-3S)-lyase; Homo sapiens [Srivastava 2008]
- citrate lyase; Homo sapiens, Lacticaseibacillus casei, Klebsiella pneumoniae, Lactiplantibacillus plantarum, Leuconostoc mesenteroides [Srivastava 2008, Mortera 2013, Chung 2014, Ouattara 2017]

References:
[Kummel 1975] Kummel, A.; Behrens, G.; Gottschalk, G. Citrate lyase from Streptococcus diacetilactis. Association with its acetylating enzyme (1975), Arch. Microbiol., 102, 111-116.
[Bekal 1998a] Bekal, S.; van Beeumen, J.; Samyn, B.; Garmyn, D.; Henini, S.; Divies, C.; Prevost, H. Purification of Leuconostoc mesenteroides citrate lyase and cloning and characterization of the citCDEFG gene cluster (1998), J. Bacteriol., 180, 647-654.
[Hiremath 1976] Hiremath, S.T.; Paranjpe, S.; SivaRaman, C. Purification and properties of citrate lyase from Streptococcus faecalis (1976), Biochem. Biophys. Res. Commun., 72, 1122-1128.
[Matsumoto 1996] Matsumoto, K.; Tsukatani, T. Simultaneous quantitation of citrate and isocitrate in citrus juice by a flow-injection method based on the use of enzyme reactors (1996), Anal. Chim. Acta, 321, 157-164.
[David 1995] David, P.F.; Boquien, C.Y.; Nakache, F.; Bassit, N.; Hartley, D.; Paraf, A.; Corrieu, G. Quantification of citrate lyase by enzyme-linked immunosorbent assay for determining the population of Lactococcus lactis subsp. lactis biovar diacetilactis in pure and mixed cultures (1995), Appl. Microbiol. Biotechnol., 44, 68-74.
[Bott 1994] Bott, M.; Dimroth, P. Klebsiella pneumoniae genes for citrate lyase and citrate lyase ligase: localization, sequencing, and expression (1994), Mol. Microbiol., 14, 347-356.
[Petrarulo 1995] Petrarulo, M.; Facchini, P.; Cerelli, E.; Marangella, M.; Linari, F. Citrate in urine determined with a new citrate lyase method (1995), Clin. Chem., 41, 1518-1521.
[Schneider 2000] Schneider, K.; Dimroth, P.; Bott, M. Biosynthesis of the prosthetic group of citrate lyase (2000), Biochemistry, 39, 9438-9450.
[Morikawa 2001] Morikawa, J.; Nishimura, Y.; Uchida, A.; Tanaka, T. Molecular cloning of novel mouse and human putative citrate lyase beta-subunit (2001), Biochem. Biophys. Res. Commun., 289, 1282-1286.
[Srivastava 2008] Srivastava, V.; Deshpande, S.N.; Nimgaonkar, V.L.; Lerer, B.; Thelma, B. Genetic correlates of olanzapine-induced weight gain in schizophrenia subjects from north India: role of metabolic pathway genes (2008), Pharmacogenomics, 9, 1055-1068.
[Mortera 2013] Mortera, P.; Pudlik, A.; Magni, C.; Alarcon, S.; Lolkema, J.S. Ca2+-citrate uptake and metabolism in Lactobacillus casei ATCC 334 (2013), Appl. Environ. Microbiol., 79, 4603-4612.
[Chung 2014] Chung, C.Y.; Yam, V.W. Induced self-assembly of platinum(II) alkynyl complexes through specific interactions between citrate and guanidinium for proof-of-principle detection of citrate and an assay of citrate lyase (2014), Chemistry, 20, 13016-13027 .
[Ouattara 2017] Ouattara, H.D.; Ouattara, H.G.; Droux, M.; Reverchon, S.; Nasser, W.; Niamke, S.L. Lactic acid bacteria involved in cocoa beans fermentation from ivory coast species diversity and citrate lyase production (2017), Int. J. Food Microbiol., 256, 11-19 .